5-epi-valiolone (cpd25778) in ModelSEED biochemistry

formula C7H12O6, charge 0, mass 192.0; SMILES O=C1C[C@@](O)(CO)[C@@H](O)[C@H](O)[C@H]1O; InChIKey JCZFNXYQGNLHDQ-BNHYGAARSA-N

Synonyms: (2R,3S,4S,5R)-2,3,4,5-tetrahydroxy-5-(hydroxymethyl)cyclohexanone

MetaCyc CPD-9664; ChEBI 84361

Formed in:
- 2-epi-5-epi-valiolone <=> 5-epi-valiolone (rxn25386, EC 5.1.3.33)
Consumed in:
- 5-epi-valiolone => H2O + valienone (rxn25387)